DTTP biosynthesis in Neisseria meningitidis serogroup B (strain ATCC BAA-335 / MC58)

Class: Pyrimidine metabolism

Member: Thymidylate synthase, gene thyA (NMB1709), UniProt Q9JY72, EC 2.1.1.45
  dUMP + (6R)-5,10-methylene-5,6,7,8-tetrahydrofolate = 7,8-dihydrofolate + dTMP [RHEA:12104]
  Location: Cytoplasm
  Function: Catalyzes the reductive methylation of 2'-deoxyuridine-5'-monophosphate (dUMP) to 2'-deoxythymidine-5'-monophosphate (dTMP) while utilizing 5,10-methylenetetrahydrofolate (mTHF) as the methyl donor and reductant in the reaction, yielding dihydrofolate (DHF) as a by-product. This enzymatic reaction provides an intracellular de novo source of dTMP, an essential precursor for DNA biosynthesis.
  Evidence for the pathway: by sequence model
